Alanine, aspartate and glutamate metabolism in Lactiplantibacillus plantarum
Subsystem of Koduru2022 - Lactobacillus plantarum ATCC8014 (BioModels MODEL2210190006), a genome-scale metabolic model of Lactiplantibacillus plantarum. It holds 18 reactions and 22 genes.

- L-Alanine + Pyridoxal <-> H+ + Pyridoxamine + Pyruvate in the cytoplasm. alanine transaminase (EC 2.6.1.30), no gene assigned.
- 2-Oxoglutarate + L-Alanine <-> L-Glutamate + Pyruvate in the cytoplasm. L-alanine transaminase (EC 2.6.1.2), no gene assigned.
- 2-Oxoglutarate + L-Tryptophan <-> L-Glutamate + Indolepyruvate in the cytoplasm. aromatic-amino-acid transaminase (Trp: aKG) (EC 2.6.1.27), encoded by COBRAProtein82 or COBRAProtein83.
- 2-Oxoglutarate + L-Aspartate <-> L-Glutamate + Oxaloacetate in the cytoplasm. aspartate transaminase (EC 2.6.1.1), encoded by COBRAProtein112.
- ATP + L-Glutamate + Ammonium -> ADP + L-Glutamine + H+ + Phosphate in the cytoplasm. glutamine synthetase (EC 6.3.1.2), encoded by COBRAProtein326.
- L-Aspartate + ATP + L-Glutamine + H2O -> AMP + L-Asparagine + L-Glutamate + H+ + Diphosphate in the cytoplasm. asparagine synthase (glutamine-hydrolysing) (EC 6.3.5.4), encoded by COBRAProtein102 or COBRAProtein103.
- L-Asparagine + H2O -> L-Aspartate + Ammonium in the cytoplasm. L-asparaginase (EC 3.5.1.1), encoded by COBRAProtein101.
- L-Aspartate + ATP + L-Citrulline -> AMP + N(omega)-(L-Arginino)succinate + H+ + Diphosphate in the cytoplasm. argininosuccinate synthase (EC 6.3.4.5), encoded by COBRAProtein98.
- L-Aspartate + ATP + Ammonium -> AMP + L-Asparagine + H+ + Diphosphate in the cytoplasm. asparagine synthetase (EC 6.3.1.1), encoded by COBRAProtein104.
- L-Aspartate + Carbamoyl phosphate -> N-Carbamoyl-L-aspartate + H+ + Phosphate in the cytoplasm. aspartate carbamoyltransferase (EC 2.1.3.2), encoded by COBRAProtein108.
- L-Aspartate -> Fumarate + Ammonium in the cytoplasm. L-aspartase (EC 4.3.1.1), encoded by COBRAProtein111.
- L-Aspartate + H2O + O2 -> Hydrogen peroxide + Ammonium + Oxaloacetate in the cytoplasm. L-aspartate oxidase (EC 1.4.3.16), encoded by COBRAProtein674.
- L-Aspartate + O2 -> Hydrogen peroxide + H+ + Iminoaspartate in the cytoplasm. L-aspartate oxidase (EC 1.4.3.16), encoded by COBRAProtein674.
- L-Glutamate + H+ -> 4-Aminobutanoate + CO2 in the cytoplasm. glutamate decarboxylase (EC 4.1.1.15), encoded by COBRAProtein337.
- L-Glutamate + H2O + NADP+ <-> 2-Oxoglutarate + H+ + NADPH + Ammonium in the cytoplasm. glutamate dehydrogenase (NADP) (EC 1.4.1.4), encoded by COBRAProtein338.
- L-Glutamine + H2O -> L-Glutamate + Ammonium in the cytoplasm. glutaminase (EC 3.5.1.2), encoded by (COBRAProtein134 and COBRAProtein135) or (COBRAProtein137 and COBRAProtein136) or COBRAProtein728 or COBRAProtein54 or COBRAProtein179.
- H2O + NAD+ + Succinic semialdehyde -> 2 H+ + NADH + Succinate in the cytoplasm. succinate-semialdehyde dehydrogenase (NAD) (EC 1.2.1.24), encoded by COBRAProtein670.
- H2O + NADP+ + Succinic semialdehyde -> 2 H+ + NADPH + Succinate in the cytoplasm. succinate-semialdehyde dehydrogenase (NADP) (EC 1.2.1.16), encoded by COBRAProtein670.